Reaction: 2 Indanone + 2 CO2 <=> 2 2-Formyl-1-indanone + Oxygen
KEGG reaction R05540

Equation:
2 Indanone + 2 CO2 <=> 2 2-Formyl-1-indanone + Oxygen

Compounds:
- Oxygen (C00007, O2)
- CO2 (C00011, CO2)
- Indanone (C01504, C9H8O)
- 2-Formyl-1-indanone (C07719, C10H8O2)

Substrate-product pairs:
- Indanone / 2-Formyl-1-indanone (RC01412)

Pathways:
- Polycyclic aromatic hydrocarbon degradation (map00624)
- Microbial metabolism in diverse environments (map01120)
